Reaction: D-Glucose 1-phosphate + dTTP <-> Diphosphate + dTDPglucose (SABIO-RK)

Escherichia coli: UTP---glucose-1-phosphate uridylyltransferase (EC 2.7.7.9).
  - dTTP + D-Glucose 1-phosphate => Diphosphate + dTDPglucose; rate law Michaelis-Menten; pH 7.8, 37 °C; concentration(dTTP) 0.0003 to 0.005 M, Vmax 0.07933 mol s^-1 g^-1, Km(dTTP) 0.002 M, concentration(D-Glucose 1-phosphate) 0.0003 M